Pathway: dimethylallyl diphosphate biosynthesis
Organism: Magnetococcus marinus (strain ATCC BAA-1437 / JCM 17883 / MC-1)

Class: Isoprenoid biosynthesis

Sub-pathway: dimethylallyl diphosphate from (2E)-4-hydroxy-3-methylbutenyl diphosphate
Step 1 of 1: 4-hydroxy-3-methylbut-2-enyl diphosphate reductase, gene ispH (Mmc1_3428), UniProt A0LD71, EC 1.17.7.4
  isopentenyl diphosphate + 2 oxidized [2Fe-2S]-[ferredoxin] + H2O = (2E)-4-hydroxy-3-methylbut-2-enyl diphosphate + 2 reduced [2Fe-2S]-[ferredoxin] + 2 H(+) [RHEA:24488]
  dimethylallyl diphosphate + 2 oxidized [2Fe-2S]-[ferredoxin] + H2O = (2E)-4-hydroxy-3-methylbut-2-enyl diphosphate + 2 reduced [2Fe-2S]-[ferredoxin] + 2 H(+) [RHEA:24825]
  Cofactors: [4Fe-4S] cluster
  Evidence for the pathway: by sequence model
